A compound

Properties
* Formula: C27H44O3
* Exact mass: 416.329
* Mol weight: 416.6365

Classification
* Lipids > ST  Sterol lipids > ST01 Sterols > ST0101 Cholesterol and derivatives

Name of this compound: 5,6-24(S),25-Diepoxycholesterol
KEGG compound C15633
Also called: (24S,25)-Epoxycholesterol alpha-epoxide; 5alpha,6alpha-24S,25-Diepoxycholesterol

Cross-references
* CAS: 220066-69-3
* PubChem: 17396623
* ChEBI: 79996
* LIPIDMAPS: LMST01010384
* NIKKAJI: J1.010.716D
